Relations of Homo sapiens LILRB4 in Comparative Toxicogenomics Database, through Pathway Commons
Pathway Commons computed the links between genes from records about chemicals. Many just mean that two genes share a chemical or a treatment in the cited papers.

LILRB4 has its expression controlled by IFNA1 [PMID 20370541]; IFNA13 [PMID 20370541].
LILRB4 is affected by atrazine [PMID 22378314]; benzo[a]pyrene [PMID 27901495]; cadmium atom [PMID 35301059]; calcitriol [PMID 26485663]; doxorubicin [PMID 29803840]; lead(0) [PMID 22313790]; nickel atom [PMID 24768652, 25583101]; sulforaphane [PMID 26833863]; tebuconazole [PMID 30458266]; zidovudine [PMID 20370541].